Hexosamine Biosynthetic Pathway Links Innate Inflammation With Epithelial-Mesenchymal Plasticity in Airway Remodeling
The Hexosamine Biosynthetic Pathway Links Innate Inflammation With Epithelial-Mesenchymal Plasticity in Airway Remodeling. Allan R. Brasier, et al. Front Pharmacol. 2021;12:808735. PMC8727908, F6

BRD4’s dynamically regulated gene networks. Schematic diagram of BRD4 dependent genes in RSV infection. Although BRD4 is required for innate signaling and expression of ECM remodeling proteins, this study provides evidence that BRD4 controls is own expression through an autoregulatory network. In addition, BRD4 controls expression of members of its interacting coactivators that bind the BD, including transcription factors, adaptors and chromatin remodeling complexes. Reproduced with permission from ().

Automatic matches of the figure's words to Homo sapiens gene names (unchecked): BRD4, RELA, MED4, ARID1A, MMP9
